Role of BST2, E-cadherin, and signaling pathways in IFN-Gamma-mediated decrease in invasion of HTR-8/SVneo cells
BST2 regulates interferon gamma-dependent decrease in invasion of HTR-8/SVneo cells via STAT1 and AKT signaling pathways and expression of E-cadherin. Sonam Verma, et al. Cell Adh Migr. 2020;14(1):24-41. PMC6973314, F11

Role of BST2, E-cadherin, and signaling pathways in IFN-γ-mediated decrease in invasion of HTR-8/SVneo cells. Treatment of HTR-8/SVneo cells with IFN-γ leads to upregulation in the expression of BST2 and concomitantly activates JAK/STAT and AKT signaling pathways. Silencing or inhibition of BST2 and AKT signaling pathway abrogates the effect of IFN-γ on the decreased invasion of HTR-8/SVneo cells. Further, silencing of STAT1 and inhibition of AKT signaling pathways also inhibit the expression of BST2. Interestingly, the expression of E-cadherin was regulated by STAT1 and AKT signaling pathways and also by levels of BST2, which suggest their role in IFN-γ-mediated decrease in invasion of HTR-8/SVneo cells.

Possible Homo sapiens genes, matched automatically to the figure's text: STAT1, BST2, CDH1
